IL6R: pathway-derived functional interactions
Reactome functional interaction network. Organism: Homo sapiens.

- IL6R acts on [activation, same complex, same reaction, shared input] SOCS3.
- IL6R acts on [activation] FOXO1, GAB1, GAB2, GRB2, MAP2K1, MAP2K2, MAP2K6, MAPK1, MAPK3, MITF, PIAS1, PIAS3, SHC1, SOS1, VAV1.
- IL6R acts on and is acted on by [catalysis, same complex, same reaction, shared input] IL6ST.
- IL6R inhibits (-) [inhibition] PRKCD.
- IL6R is acted on by [activation, catalysis, inhibition, same complex, shared input] STAT1, STAT3.
- IL6R is acted on by [catalysis, inhibition, same complex, same reaction, shared input] IL6, JAK1.
- IL6R is acted on by [catalysis, inhibition, same complex, shared input] JAK2.
- IL6R is acted on by [expression control] CEBPB, SPI1.
- IL6R is functionally linked, without direction, to [activation, inhibition, same complex, shared input] PTPN11.
- IL6R is functionally linked, without direction, to [same complex, same reaction, shared input] LMO4.
- IL6R is functionally linked, without direction, to [same complex, shared input] CBL, HCK, TYK2.
- IL6R is functionally linked, without direction, to [same complex] CSK, LRPPRC.
- IL6R is inhibited by (-) [inhibition] PTPRE.